Organism: Saccharomyces cerevisiae S288C
Source: Gene Ontology annotations (SGD)

Targets (1):
- ACT1 (S000001855), actin: target of microfilament motor activity, direct assay, PMID 11381095

Protein: MYO4
Regulator gene: S000000027, myosin 4
